Biosynthesis of ashimide A, ashimide B in Streptomyces sp. NA03103

Organism: Streptomyces sp. NA03103 (NCBI taxon 2742134)
Biosynthetic class: NRPS, Type I
Locus: CP054920.1, positions 1764340-1795669. Evidence linking the locus to the compound: Heterologous expression; Enzymatic assays
Annotation: completeness unknown, quality questionable.

Compounds
- ashimide A: C19H20N4O10, 464.3870 Da; SMILES CN1C(=O)CN2C(=O)[C@H](COC(=O)C3=C4NC(=O)C(O)(CO)OC4=CC=C3)NC(=O)[C@]12CO; structure evidence: NMR [url:https://doi.org/10.1039/c8sc05670f]; database ids npatlas:NPA026369
- ashimide B: C19H19ClN4O9, 482.8330 Da; SMILES CN1C(=O)CN2C(=O)[C@H](COC(=O)C3=C4NC(=O)C(O)(CO)OC4=CC=C3)NC(=O)[C@]12CCl; structure evidence: NMR [url:https://doi.org/10.1039/c8sc05670f]; database ids npatlas:NPA026370

Assembly line
Modules named Unk have no recorded position, so they may be out of order or listed twice.
Module Unk01 on HUT15_07650 (NRPS type1): adenylation selecting benzoxazolinate [Structure-based inference; ATP-PPi exchange assay]
Module Unk02 on HUT15_07570 (NRPS type1): adenylation selecting glycine, serine, alanine [Structure-based inference; ATP-PPi exchange assay]
Module Unk03 on HUT15_07620 (NRPS type1): adenylation selecting glycine [Structure-based inference; ATP-PPi exchange assay]
Module Unk04 on HUT15_07625 (NRPS type1): adenylation selecting alanine, 3-chloro-N-methylalanine, N-methylserine [Structure-based inference; ATP-PPi exchange assay]

Genes, in cluster order
- HUT15_07560 (QKW60381.1): response regulator transcription factor. predicted role: regulatory
- HUT15_07565 (QKW60382.1): HAMP domain-containing histidine kinase. predicted role: regulatory
- HUT15_07570 (QKW60383.1): amino acid adenylation domain-containing protein. predicted role: biosynthetic; domain order Heterocyclization - AMP-binding - PCP
- HUT15_07575 (QKW60384.1): serine hydroxymethyltransferase. EC 2.1.2.1
- HUT15_07580 (QKW60385.1): MFS transporter. predicted role: transport
- HUT15_07585 (QKW60386.1): DUF1697 domain-containing protein
- HUT15_07590 (QKW60387.1): 3-deoxy-7-phosphoheptulonate synthase
- HUT15_07595 (QKW65597.1): chorismate-binding protein. predicted role: biosynthetic, additional
- HUT15_07600 (QKW60388.1): cytochrome P450. predicted role: biosynthetic, additional; domains p450
- HUT15_07605 (QKW60389.1): flavodoxin family protein
- HUT15_07610 (QKW60390.1): cytochrome P450. predicted role: biosynthetic, additional; domains p450
- HUT15_07615 (QKW60391.1): SAM-dependent methyltransferase. predicted role: other
- HUT15_07620 (QKW60392.1): amino acid adenylation domain-containing protein. predicted role: biosynthetic; domain order Condensation_LCL - AMP-binding - PCP
- HUT15_07625 (QKW60393.1): amino acid adenylation domain-containing protein. predicted role: biosynthetic; domain order Condensation_LCL - AMP-binding - PCP - Thioesterase
- HUT15_07630 (QKW60394.1): NAD(P)/FAD-dependent oxidoreductase. predicted role: biosynthetic, additional
- HUT15_07635 (QKW60395.1): class I SAM-dependent methyltransferase
- HUT15_07640 (QKW60396.1): winged helix-turn-helix domain-containing protein. predicted role: regulatory
- HUT15_07645 (QKW60397.1): phenylacetate--CoA ligase family protein. predicted role: biosynthetic, additional; domain order AMP-binding
- HUT15_07650 (QKW60398.1): non-ribosomal peptide synthetase. predicted role: biosynthetic; domain order AMP-binding - PCP

References: PMID 30996885, url:https://doi.org/10.1039/c8sc05670f